marimastat
Type: synthetic organic

Targets:
- MMP1 [MMP1] (inhibitor, inhibition, non-selective; pIC50 8.3; human; PMID 9364582)
- MMP10 [MMP10] (inhibitor, inhibition, non-selective; pIC50 7.2; human; PMID 37158732)
- MMP13 [MMP13] (inhibitor, inhibition, non-selective; pIC50 8.7; human; PMID 37158732)
- MMP2 [MMP2] (inhibitor, inhibition, non-selective; pIC50 8.2; human; PMID 9364582)
- MMP3 [MMP3] (inhibitor, inhibition, non-selective; pIC50 6.6; human; PMID 9364582)
- MMP7 [MMP7] (inhibitor, inhibition, non-selective; pIC50 7.8; human; PMID 9364582)
- MMP8 [MMP8] (inhibitor, inhibition, non-selective; pIC50 8.9; human; PMID 37158732)
- MMP9 [MMP9] (inhibitor, inhibition, non-selective; pIC50 8.5; human; PMID 9364582)